# 5,10-Dihydrophenazine
KEGG compound C21475

## Properties
  Formula: C12H10N2
  Exact mass: 182.0844
  Mol weight: 182.22

## Reactions
  (1R)-1,4,5,10-Tetrahydrophenazine-1-carboxylate + Oxygen <=> 5,10-Dihydrophenazine + Hydrogen peroxide + CO2 (R11572)
  5,10-Dihydrophenazine + Oxygen <=> Phenazine + Hydrogen peroxide (R11573)

## Pathways
  Phenazine biosynthesis (map00405)
  Biosynthesis of secondary metabolites (map01110)

## Cross-references
  PubChem: 329970427
